Target: PFDN4
Organism: Homo sapiens
Identifier: Q9NQP4
Protein name: Prefoldin subunit 4

Regulation collected from pathway and interaction resources:
MAP3K3 (Mitogen-activated protein kinase kinase kinase 3) acts on PFDN4 [PhosphoPoint, SPIKE; PMID 14743216, 17145710]
AR (Androgen receptor) regulates transcription of PFDN4 [HTRIdb; PMID 20610535]
TWIST1 (Twist-related protein 1) represses transcription of PFDN4 [SIGNOR, TRRUST, DoRothEA confidence D; PMID 19051271]
TWIST2 (Twist-related protein 2) represses transcription of PFDN4 [SIGNOR, TRRUST, DoRothEA confidence D; PMID 19051271]
hsa-miR-26a-5p targets the mRNA of PFDN4 [miRTarBase; PMID 32494663]
Small molecules without a cited paper, each acts on PFDN4: 126941 [CancerDrugsDB]
Binding partners, no direction known: PFDN2 [HINT, HPRD; PMID 14634002, 33961781]; VBP1 [HINT, HuRI, IntAct; PMID 30955883, 33961781, 36493755, 25416956, 32296183]

Intercellular roles and location: intracellular